Organism: Streptococcus agalactiae 2603V/R
EC: 2.2.1.2
Specific function: Transaldolase is important for the balance of metabolites in the pentose-phosphate pathway.
Domains: Transaldolase (PF00923)

Associated metabolites:
D-Erythrose

Pathways:
Biosynthesis of amino acids (map01230); Biosynthesis of secondary metabolites (map01110); Carbon metabolism (map01200); Microbial metabolism in diverse environments (map01120); Pentose phosphate pathway (map00030)

Gene Ontology:
Biological process: pentose-phosphate shunt; carbohydrate metabolic process
Cellular component: cytoplasm
Molecular function: sedoheptulose-7-phosphate:D-glyceraldehyde-3-phosphate glyceronetransferase activity; aldehyde-lyase activity

References:
PMID 12200547

Protein: Probable transaldolase (gene TAL, UniProt Q8DXP1, HMDBP12995)